Organism: Escherichia coli O139:H28 (strain E24377A / ETEC)

Sub-pathway: D-glyceraldehyde 3-phosphate and glycerone phosphate from D-glucose
Step 2 of 4: Glucose-6-phosphate isomerase, gene pgi (EcE24377A_4573), UniProt A7ZUP3, EC 5.3.1.9
  alpha-D-glucose 6-phosphate = beta-D-fructose 6-phosphate [RHEA:11816]
  Location: Cytoplasm
  Function: Catalyzes the reversible isomerization of glucose-6-phosphate to fructose-6-phosphate.
  Evidence for the pathway: by sequence model
Step 3 of 4: ATP-dependent 6-phosphofructokinase isozyme 1, gene pfkA (EcE24377A_4449), UniProt A7ZUC9, EC 2.7.1.11
  beta-D-fructose 6-phosphate + ATP = beta-D-fructose 1,6-bisphosphate + ADP + H(+) [RHEA:16109]
  Cofactors: Mg(2+)
  Regulation: Allosterically activated by ADP and other diphosphonucleosides, and allosterically inhibited by phosphoenolpyruvate.
  Location: Cytoplasm
  Evidence for the pathway: by sequence model

Sub-pathway: D-glyceraldehyde 3-phosphate from glycerone phosphate
Step 1 of 1: Triosephosphate isomerase, gene tpiA (EcE24377A_4453), UniProt A7ZUD3, EC 5.3.1.1
  D-glyceraldehyde 3-phosphate = dihydroxyacetone phosphate [RHEA:18585]
  Location: Cytoplasm
  Function: Involved in the gluconeogenesis. Catalyzes stereospecifically the conversion of dihydroxyacetone phosphate (DHAP) to D-glyceraldehyde-3-phosphate (G3P).
  Evidence for the pathway: by sequence model

Sub-pathway: pyruvate from D-glyceraldehyde 3-phosphate
Step 2 of 5: Phosphoglycerate kinase, gene pgk (EcE24377A_3254), UniProt A7ZR34, EC 2.7.2.3
  (2R)-3-phosphoglycerate + ATP = (2R)-3-phospho-glyceroyl phosphate + ADP [RHEA:14801]
  Location: Cytoplasm
  Evidence for the pathway: by sequence model
Step 3 of 5: 2,3-bisphosphoglycerate-dependent phosphoglycerate mutase, gene gpmA (EcE24377A_0782), UniProt A7ZJD0, EC 5.4.2.11
  (2R)-2-phosphoglycerate = (2R)-3-phosphoglycerate [RHEA:15901]
  Function: Catalyzes the interconversion of 2-phosphoglycerate and 3-phosphoglycerate.
  Evidence for the pathway: by sequence model
Step 3 of 5: Probable phosphoglycerate mutase GpmB, gene gpmB (EcE24377A_4995), UniProt A7ZVT7, EC 5.4.2.-
  (2R)-2-phosphoglycerate = (2R)-3-phosphoglycerate [RHEA:15901]
  Evidence for the pathway: by sequence model
Step 3 of 5: 2,3-bisphosphoglycerate-independent phosphoglycerate mutase, gene gpmI (EcE24377A_4116), UniProt A7ZTG6, EC 5.4.2.12
  (2R)-2-phosphoglycerate = (2R)-3-phosphoglycerate [RHEA:15901]
  Cofactors: Mn(2+)
  Function: Catalyzes the interconversion of 2-phosphoglycerate and 3-phosphoglycerate.
  Evidence for the pathway: by sequence model
Step 4 of 5: Enolase, gene eno (EcE24377A_3083), UniProt A7ZQM2, EC 4.2.1.11
  (2R)-2-phosphoglycerate = phosphoenolpyruvate + H2O [RHEA:10164]
  Cofactors: Mg(2+)
  Location: Cytoplasm. Secreted. Cell surface
  Evidence for the pathway: by sequence model

Pathway: glycolysis (carbohydrate degradation) in Escherichia coli O139:H28 (strain E24377A / ETEC).
